# charged multivesicular body protein 7
KEGG ortholog K15053
Symbol: CHMP7

Pathways
  Virion - Hepatitis viruses (map03272)
  Endocytosis (map04144)
  Necroptosis (map04217)

Functional classification
  KEGG Orthology (KO) > Brite Hierarchies > Protein families: genetic information processing > Membrane trafficking
  KEGG Orthology (KO) > Brite Hierarchies > Protein families: signaling and cellular processes > Exosome
  Membrane trafficking > Endosome - Lysosome transport > Endosomal sorting complexes required for transport (ESCRT) > ESCRT-III complex
  Exosome > Exosomal proteins > Exosomal proteins of other body fluids (saliva and urine)

Genes in model organisms
  Homo sapiens (human): CHMP7
  Mus musculus (house mouse): Chmp7
  Drosophila melanogaster (fruit fly): CG5498
  Caenorhabditis elegans (nematode): chmp-7
  Saccharomyces cerevisiae (budding yeast): CHM7
  Arabidopsis thaliana (thale cress): AT3G62080
  Rattus norvegicus (rat): Chmp7
  Danio rerio (zebrafish): chmp7
  Schizosaccharomyces pombe (fission yeast): cmp7
  Oryza sativa japonica (Japanese rice): 4327915

References
  Horii M et al. CHMP7, a novel ESCRT-III-related protein, associates with CHMP4b and functions in the endosomal sorting pathway. Biochem J 400:23-32 (2006) doi:10.1042/BJ20060897
